Pathway: UMP biosynthesis via de novo pathway
Organism: Escherichia coli O17:K52:H18 (strain UMN026 / ExPEC)

Class: Pyrimidine metabolism

Sub-pathway: (S)-dihydroorotate from bicarbonate
Step 2 of 3: Aspartate carbamoyltransferase catalytic subunit, gene pyrB (ECUMN_4778), UniProt B7NGH8, EC 2.1.3.2
  carbamoyl phosphate + L-aspartate = N-carbamoyl-L-aspartate + phosphate + H(+) [RHEA:20013]
  Function: Catalyzes the condensation of carbamoyl phosphate and aspartate to form carbamoyl aspartate and inorganic phosphate, the committed step in the de novo pyrimidine nucleotide biosynthesis pathway.
  Evidence for the pathway: by sequence model
Step 3 of 3: Dihydroorotase, gene pyrC (ECUMN_1236), UniProt B7NAT7, EC 3.5.2.3
  (S)-dihydroorotate + H2O = N-carbamoyl-L-aspartate + H(+) [RHEA:24296]
  Cofactors: Zn(2+)
  Function: Catalyzes the reversible cyclization of carbamoyl aspartate to dihydroorotate.
  Evidence for the pathway: by sequence model

Sub-pathway: orotate from (S)-dihydroorotate (quinone route)
Step 1 of 1: Dihydroorotate dehydrogenase (quinone), gene pyrD (ECUMN_1134), UniProt B7N3A7, EC 1.3.5.2
  (S)-dihydroorotate + a quinone = orotate + a quinol [RHEA:30187]
  Cofactors: FMN
  Location: Cell membrane; Peripheral membrane protein
  Function: Catalyzes the conversion of dihydroorotate to orotate with quinone as electron acceptor.
  Evidence for the pathway: by sequence model

Sub-pathway: UMP from orotate
Step 1 of 2: Orotate phosphoribosyltransferase, gene pyrE (ECUMN_4157), UniProt B7NEU6, EC 2.4.2.10
  orotidine 5'-phosphate + diphosphate = orotate + 5-phospho-alpha-D-ribose 1-diphosphate [RHEA:10380]
  Cofactors: Mg(2+)
  Function: Catalyzes the transfer of a ribosyl phosphate group from 5-phosphoribose 1-diphosphate to orotate, leading to the formation of orotidine monophosphate (OMP).
  Evidence for the pathway: by sequence model
Step 2 of 2: Orotidine 5'-phosphate decarboxylase, gene pyrF (ECUMN_1584), UniProt B7N497, EC 4.1.1.23
  orotidine 5'-phosphate + H(+) = UMP + CO2 [RHEA:11596]
  Function: Catalyzes the decarboxylation of orotidine 5'-monophosphate (OMP) to uridine 5'-monophosphate (UMP).
  Evidence for the pathway: by sequence model
